microRNA: hsa-miR-548aj-3p
Species: Mus musculus
Database: miRTarBase
Content: experimentally tested microRNA to target interactions; genes are those of the organism named

Weak evidence from HITS-CLIP聽, PMID 24038734 (1):
H6pd
